MNXR100782: Isocitrate dehydrogenase (NAD)

Reaction: NADH (MNXM10) + 2-oxoglutarate (MNXM1368744) + CO2 (MNXM13) = isocitrate(3-) (MNXM89661) + NAD(+) (MNXM8)
Mass and charge balanced.
Compounds:
- NADH (MNXM10; chebi:57945), C21H27N7O14P2, charge -2, SMILES NC(=O)C1=CN([C@@H]2O[C@H](COP(=O)([O-])OP(=O)([O-])OC[C@H]3O[C@@H](N4C=NC5=C4N=CN=C5N)[C@H](O)[C@@H]3O)[C@@H](O)[C@H]2O)C=CC1
- 2-oxoglutarate (MNXM1368744; chebi:16810), C5H4O5, charge -2, SMILES O=C([O-])CCC(=O)C(=O)[O-]
- CO2 (MNXM13; chebi:16526), CO2, charge 0, SMILES O=C=O
- isocitrate(3-) (MNXM89661; chebi:16087), C6H5O7, charge -3, SMILES O=C([O-])CC(C(=O)[O-])C(O)C(=O)[O-]
- NAD(+) (MNXM8; chebi:57540), C21H26N7O14P2, charge -1, SMILES NC(=O)C1=CC=C[N+]([C@@H]2O[C@H](COP(=O)([O-])OP(=O)([O-])OC[C@H]3O[C@@H](N4C=NC5=C4N=CN=C5N)[C@H](O)[C@@H]3O)[C@@H](O)[C@H]2O)=C1
EC numbers: 1.1.1.286 (isocitrate--homoisocitrate dehydrogenase); 1.1.1.41 (isocitrate dehydrogenase (NAD(+))); 1.1.1.42 (isocitrate dehydrogenase (NADP(+))); 1.1.1.87 (homoisocitrate dehydrogenase)

The same reaction in each source database:
- BiGG ICDHx (Isocitrate dehydrogenase (NAD)): 2-Oxoglutarate + CO2 CO2 + Nicotinamide adenine dinucleotide - reduced = Isocitrate + Nicotinamide adenine dinucleotide
- BiGG ICDHxm (Isocitrate dehydrogenase NAD): 2-Oxoglutarate + CO2 CO2 + Nicotinamide adenine dinucleotide - reduced = Isocitrate + Nicotinamide adenine dinucleotide
- KEGG R00709 (isocitrate:NAD+ oxidoreductase (decarboxylating)): Isocitrate + NAD+ <=> 2-Oxoglutarate + CO2 + NADH + H+
- SABIO-RK 270: NAD+ + Isocitrate = NADH + H+ + CO2 + 2-Oxoglutarate
- ModelSEED rxn00505 (Isocitrate:NAD+ oxidoreductase (decarboxylating); Isocitrate dehydrogenase (NAD+); Isocitrate dehydrogenase [NAD] subunit 1; R00709; isocitrate dehydrogenase (NAD); isocitrate:NAD+ oxidoreductase (decarboxylating)): NAD + Isocitrate = NADH + CO2 + 2-Oxoglutarate
- ModelSEED rxn30141 (Isocitrate dehydrogenase [NAD] subunit 1, mitochondrial; IDH1; Isocitrate dehydrogenase (NAD+); Isocitrate dehydrogenase [NAD] subunit 1; Isocitrate:NAD+ oxidoreductase (decarboxylating); isocitrate dehydrogenase (NAD); isocitrate:NAD+ oxidoreductase (decarboxylating)): NAD + Isocitrate = NADH + CO2 + 2-Oxoglutarate
- VMH ICDHx: Nicotinamide adenine dinucleotide + Isocitrate => Nicotinamide adenine dinucleotide - reduced + Carbon dioxide + 2-Oxoglutarate
- VMH ICDHxi: Nicotinamide adenine dinucleotide + Isocitrate => Nicotinamide adenine dinucleotide - reduced + Carbon dioxide + 2-Oxoglutarate
- VMH ICDHxm: Nicotinamide adenine dinucleotide + Isocitrate => 2-Oxoglutarate + Nicotinamide adenine dinucleotide - reduced + Carbon dioxide
